A drug group

Class:
Hormonal agent

This drug group is Adrenocorticotropic hormone (ACTH).
KEGG drug group DG01629

Members:
Corticotropin
D00146  Corticotropin (USP/INN)  <US>
D03593  Corticotropin zinc hydroxide
D06544  Corticotropin, repository (USP)
Tetracosactide
D00284  Cosyntropin (USP); Tetracosactide (INN)  <US>
D02105  Tetracosactide acetate (JAN)  <JP>
D07417  Alsactide (INN)
D05827  Seractide acetate (USAN)
Giractide
D09937  Giractide (INN)
D09801  Giractide acetate (JAN)
